Curated chemical-gene interactions, Comparative Toxicogenomics Database
Organism: Cricetulus griseus

Interactions in context:
- XRCC5 protein affects the susceptibility to the compound (PMID 18042714)

Effects on cell and tissue processes:
- [XRCC5 protein affects the susceptibility to the compound] which affects cellular metabolic process, in CHO Cells (PMID 18042714)
- the compound results in decreased homologous recombination, in CHO Cells (PMID 18042714)

Compound: abexinostat (MeSH C512352)
